Trichloroacetate (cpd08028) in ModelSEED biochemistry

formula C2Cl3O2, charge -1, mass 161.0; SMILES O=C([O-])C(Cl)(Cl)Cl; InChIKey YNJBWRMUSHSURL-UHFFFAOYSA-M

Synonyms: 2,2,2-trichloroacetate; 2,2,2-trichloroacetic acid; TCA; Trichloroacetic acid

KEGG C11150; MetaCyc CPD-9675

Formed in:
- NAD + Chloral hydrate => NADH + 2 H+ + Trichloroacetate (rxn04907, EC 1.2.1.5)
- NADPH + O2 + Trichloroethanol => H2O + NADP + 2 H+ + Trichloroacetate (rxn04910, EC 1.14.14.1)
- Dichloroacetate => H+ + Trichloroacetate (rxn04926)
- Chloral => Trichloroacetate (rxn16012, EC 1.1.-.-)
- 2 H2O + TCE => 5 H+ + Trichloroacetate (rxn25395)
- 2 NADPH + 2 O2 + H+ + Trichloroethanol => 3 H2O + 2 NADP + Trichloroacetate (rxn39787)
- O2 + Trichloroethanol => H2O + H+ + Trichloroacetate (rxn42342)
- O2 + TCE => H+ + Trichloroacetate (rxn47103)
Consumed in:
- 2 H2O + Trichloroacetate => 4 H+ + 3 Cl- + Oxalate (rxn16019, EC 3.8.1.-)
- Trichloroacetate <=> CO2 (rxn16020)
- 2 NADPH + O2 + Trichloroacetate => 2 NADP + 2 H+ + 3 Cl- + Oxalate (rxn44874)